Reaction: Celloheptaose (CHEBI:3524) => alpha-cyclodextrin (CHEBI:40585) + beta-D-glucose (CHEBI:15903)

Mechanism proposal 1 (rating 3 of 3): This enzyme has an Asp-Asp-Glu catalytic triad that is absolutely conserved in all the amylolytic enzymes.This triad occurs in the so-called domain A of the protein. The first step of the cyclisation reaction is the binding of the starch chain at binding site 1 (in the E-domain, which includes part of the Ca3 binding site). After this event, binding is extended to the active site through a secondary binding site (also in the E domain) which is located near a groove leading to the active site. Cleavage of the starch chain is initiated by the nucleophilic attack of Asp229 at one of the alpha(1-->4) glycosidic bonds (breaking the bond) leading to a beta(1-->4) glycosidically linked covalent intermediate. In the cyclase reaction, the non-reducing end of the covalently linked intermediate then migrates to the acceptor site. This acceptor then attacks the −1 glucose C1 atom leading to a cyclodextrin product (cyclisation). If the acceptor is a water molecule, the the linear hydrolysis product is formed (hydrolysis). If the acceptor molecule is another linear maltooligosaccharide then the product is a longer linear oligosaccharide (transglycosylation or disproportionation).
Step 1. Asp229 initiates a nucleophilic attack upon the carbon of the ether linkage between the two sugar rings in a substitution reaction, which eliminates a free sugar molecule, with concomitant deprotonation of Glu257.
Step 2. Glu257 deprotonates a the acceptor OH, which initiates a nucleophilic attack upon the covalently bound sugar in a substitution reaction, eliminating Asp229.
Chemical components: enzyme-substrate complex formation, intermediate terminated, overall product formed, bimolecular nucleophilic substitution, native state of enzyme regenerated, enzyme-substrate complex cleavage, intermediate collapse, overall reactant used, intermediate formation, proton transfer
References: (PMID:10331869); (PMID:25748847); (PMID:26608005); (PMID:20227065); doi:10.1046/j.1432-1327.2000.01031.x; (PMID:9245426); (PMID:7493956); doi:10.1021/bi000340x; (PMID:8107143)

Catalytic residues:
- Asp355 (Asp328 in PDB 1cdg chain A, CATH 3.20.20.80): electrostatic stabiliser, hydrogen bond acceptor
- Arg254 (Arg227 in PDB 1cdg chain A, CATH 3.20.20.80): electrostatic stabiliser, hydrogen bond donor
- Asp256 (Asp229 in PDB 1cdg chain A, CATH 3.20.20.80): nucleofuge, nucleophile
- Glu284 (Glu257 in PDB 1cdg chain A, CATH 3.20.20.80): hydrogen bond acceptor, hydrogen bond donor, proton acceptor, proton donor
- His354 (His327 in PDB 1cdg chain A, CATH 3.20.20.80): electrostatic stabiliser, hydrogen bond donor

The enzyme is cyclomaltodextrin glucanotransferase (EC 2.4.1.19), M-CSA entry 45. Reference protein: cgt (P43379) of Niallia circulans (Bacillus circulans).
Cyclodextrin glycosyltransferases (CGTases) are industrially important enzymes that produce cyclodextrins from starch by intramolecular transglycosylation. They belong to the important alpha-amylase family (family 13) of glycosyl hydrolases and catalyse the cyclisation of part of a (1->4)-alpha-D-glucan chain by the formation of a (1->4)-alpha-D-glucosidic bond. This enzyme also acts as a hydrolase or a transglycosylase, depending on the identity of the acceptor molecule in the final stages of the reaction.
